Translation initiation factor IF-2, mitochondrial (gene MTIF2, UniProt P46199, HMDBP08453, locus 2p16.1); also called IF-2(Mt), IF-2Mt, IF2(mt)

Organism: Homo sapiens
Location: Mitochondrion
General function: Involved in GTPase activity
Specific function: One of the essential components for the initiation of protein synthesis. Protects formylmethionyl-tRNA from spontaneous hydrolysis and promotes its binding to the 30S ribosomal subunits. Also involved in the hydrolysis of GTP during the formation of the 70S ribosomal complex
Domains: GTP_EFTU (PF00009), GTP_EFTU_D2 (PF03144), IF-2 (PF11987)

Associated metabolites
Guanosine triphosphate

Gene Ontology
Component: intracellular; cell part
Function: translation factor activity, nucleic acid binding; gtpase activity; gtp binding; guanyl ribonucleotide binding; guanyl nucleotide binding; translation initiation factor activity; nucleoside-triphosphatase activity; rna binding; nucleotide binding; binding; purine nucleotide binding; pyrophosphatase activity; catalytic activity; hydrolase activity; hydrolase activity, acting on acid anhydrides, in phosphorus-containing anhydrides; hydrolase activity, acting on acid anhydrides; nucleic acid binding
Process: cellular process; translational initiation

References
PMID 15815621, PMID 7829522, PMID 12932832